Tmpo (MGI:MGI:106920)
GO-CAM causal activity model. Organism: Mus musculus.

Annotated activities:
- Tmpo acts causally upstream of or within regulation of DNA-templated transcription [PMID 11591818]
- Tmpo has protein binding; input Gmcl1 [PMID 11591818]
Other statements:
- Tmpo (located in chromatin) [PMID 17284516]
- Tmpo (located in nuclear envelope) [PMID 18809722]
- Tmpo (located in nucleus) [PMID 17284516]